Hnf1a: innate immunity interactions
Curated in InnateDB. Organism: Mus musculus.

Hnf1a physically interacts with Stat3 (physical interaction). coimmunoprecipitation, liver, PMID 11134330